MNXR161749: Phospholipid: diacylglycerol acyltransferase (14:0/16:1(9Z)/16:0)

Reaction: 1,2-Diacyl-sn-glycerol(14:0/16:1(9Z)) (MNXM1091499) + Phosphatidylethanolamine(16:1(9Z)/16:0) (MNXM1093856) = Triacylglycerol (14:0/16:1(9Z)/16:0) (MNXM1094159) + a 1-acyl-sn-glycero-3-phosphoethanolamine (n-C16:1) (MNXM6601)
Not balanced or not checked.

The same reaction in each source database:
- BiGG PLDAGAT_MYRS_HDE_PALM_PE_11_c (Phospholipid: diacylglycerol acyltransferase (14:0/16:1(9Z)/16:0)): 1-Acyl-sn-glycero-3-phosphoethanolamine (n-C16:1) + Triacylglycerol (14:0/16:1(9Z)/16:0) = 1,2-Diacyl-sn-glycerol(14:0/16:1(9Z)) + Phosphatidylethanolamine(16:1(9Z)/16:0)
